Relations of Homo sapiens GLB1L in Comparative Toxicogenomics Database, through Pathway Commons
Gene-to-gene relations here were derived automatically, often by joining two papers through a shared chemical. They need not mean that one gene acts on the other.

GLB1L is affected by CGP 52608 [PMID 28238834]; acrylamide [PMID 28959563, 32763439]; aflatoxin B1 [PMID 27153756]; bisphenol A [PMID 31601247]; cisplatin [PMID 21791302, 27392435]; doxorubicin [PMID 29803840]; nickel atom [PMID 24768652]; panobinostat [PMID 21791302]; paracetamol [PMID 22230336]; perfluorononanoic acid [PMID 25812627]; perfluorooctanoic acid [PMID 25812627]; sodium arsenite [PMID 28589171]; urethane [PMID 28818685].
GLB1L is in a complex with RORA.